Drug: Dirucotide (USAN)
KEGG drug D09396

[Properties]
Formula: C92H141N25O26
Exact mass: 2012.0480
Mol weight: 2013.26

[Efficacy]
Immunosuppressant

[Comment]
Treatment of multiple sclerosis

[Cross-references]
CAS: 152074-97-0
PubChem: 96026076
